Reaction: UDP + N6-Alkylaminopurine-glucoside = UDP-alpha-D-glucose + an N(6)-alkylaminopurine
Not balanced or not checked.

The same reaction in each source database:
- ModelSEED: N6-Alkylaminopurine + UDP-GLUCOSE = UDP + N6-Alkylaminopurine-glucoside
- ModelSEED: UDP-glucose + N6-Alkylaminopurine = UDP + N6-Alkylaminopurine-glucoside

Names: uridine diphosphoglucose-zeatin 7-glucosyltransferase; CYTOKININ-7-BETA-GLUCOSYLTRANSFERASE-RXN.c; UDP-glucose:N6-alkylaminopurine 7-glucosyltransferase; UDP-glucose:zeatin 7-glucosyltransferase; cytokinin 7-beta-glucosyltransferase; cytokinin 7-glucosyltransferase
EC numbers: 2.4.1.118 (cytokinin 7-beta-glucosyltransferase)
Source identifiers: ModelSEED rxn19362, ModelSEED rxn46096
MetaNetX MNXR175388
